MNXR173030: polynucleotide 5'-phosphatase

Reaction: Polynucleotide (MNXM1091355) + 2 H(+) (MNXM1) + phosphate (MNXM9) = RNA (MNXM90337) + H2O (WATER)
Mass and charge balanced.
Compounds:
- Polynucleotide (MNXM1091355; sabiorkM:5082), C15H25O16P2*3, charge 0, SMILES [*]C1OC(COP(=O)(O)OC2C(COP(=O)(O)OC3C(CO)OC([*])C3O)OC([*])C2O)C(O)C1O
- H(+) (MNXM1; mnx:PROTON), H, charge 1, SMILES [H+]
- phosphate (MNXM9; chebi:43474), HO4P, charge -2, SMILES [H]OP(=O)([O-])[O-]
- RNA (MNXM90337; keggC:C00046), C15H26O19P3*3, charge 0, SMILES [*][C@@H]1O[C@H](COP(=O)(O)O[C@H]2[C@@H](O)[C@H]([*])O[C@@H]2COP(=O)(O)O[C@H]2[C@@H](O)[C@H]([*])O[C@@H]2COP(=O)(O)O)[C@@H](O)[C@H]1O
- H2O (WATER; mnx:WATER), H2O, charge 0, SMILES [H]O[H]
EC numbers: 3.1.3.33 (polynucleotide 5'-phosphatase)

The same reaction in each source database:
- SABIO-RK 2219: H2O + 5'-Phosphopolynucleotide = Phosphate + Polynucleotide
